2-hydroxy-3-methylacyl-CoA

SwissLipids class SLM:000389929.
Parent class: branched chain fatty acyl-CoA
Formula: C25H37N7O18P3SR
SMILES: CC([*])C(O)C(=O)SCCNC(=O)CCNC(=O)[C@H](O)C(C)(C)COP([O-])(=O)OP([O-])(=O)OC[C@H]1O[C@H]([C@H](O)[C@@H]1OP([O-])([O-])=O)n1cnc2c(N)ncnc12
ChEBI: CHEBI:58783
Lipid structures in the class: 1